MNXR197166: momilactone-A synthase

Reaction: 3beta-hydroxy-9beta-pimara-7,15-diene-19,6beta-olide + NAD(P) = NAD(P)H + momilactone A
Not balanced or not checked.
Compounds:
- 3beta-hydroxy-9beta-pimara-7,15-diene-19,6beta-olide (MNXM1368803; metacycM:CPD-9905), C20H28O3, charge 0, SMILES C=C[C@]1(C)CCC2C(=CC3OC(=O)[C@@]4(C)C(O)CC[C@@]2(C)C34)C1
- NAD(P) (MNXM137; metacycM:NAD-P-OR-NOP), C21H25N7O14P2*, charge -1, SMILES [*]O[C@@H]1[C@H](O)[C@@H](COP(=O)([O-])OP(=O)([O-])OC[C@H]2O[C@@H]([N+]3=CC=CC(C(N)=O)=C3)[C@H](O)[C@@H]2O)O[C@H]1N1C=NC2=C(N)N=CN=C21
- NAD(P)H (MNXM162231; metacycM:NADH-P-OR-NOP), C21H26N7O14P2*, charge -2, SMILES [*]O[C@@H]1[C@H](O)[C@@H](COP(=O)([O-])OP(=O)([O-])OC[C@H]2O[C@@H](N3C=CCC(C(N)=O)=C3)[C@H](O)[C@@H]2O)O[C@H]1N1C=NC2=C1N=CN=C2N
- momilactone A (MNXM733051; chebi:49191), C20H26O3, charge 0, SMILES C=C[C@]1(C)CC[C@@H]2C(=C[C@H]3OC(=O)[C@@]4(C)C(=O)CC[C@@]2(C)[C@@H]34)C1
EC numbers: 1.1.1.295 (momilactone-A synthase)

The same reaction in each source database:
- MetaCyc RXN-9290: 3beta-hydroxy-9beta-pimara-7,15-diene-19,6beta-olide + NAD(P)+ => momilactone A + NAD(P)H + H+
